Cubn: innate immunity interactions
Curated in InnateDB. Organism: Mus musculus.

Eed physically associates with Cubn (physical association). coimmunoprecipitation, stem cell, embryo, PMID 24457600